HAP43 regulon (part 2 of 2)
Candida albicans SC5314, YEASTRACT+

Systematic name: C1_11210C_A
Product: Hap43p
Targets: 3943 genes: 2 with DNA binding evidence, 3943 with expression evidence, 2 with both
Sign: positive means that the factor raises the gene's expression

HCM1, HET1, HEX1, HFL2, HGT1, HGT10, HGT12, HGT13, HGT14, HGT18, HGT19, HGT2, HGT3, HGT4, HGT5, HGT6, HGT7, HGT8, HHF1, HHF22, HHO1, HHT1, HHT2, HHT21, HIR1,
HIS1, HMO1, HMX1, BIO5, HNT2, HOC1, HOF1, HOG1, HOL4, HOM6, HPA2, HRT1, HSK3, HSL1, HSM3, HSP104, HSP12, HSP21, HSP70, HST1, HST3, HSX11, HTA1, HTA2, HTA3,
HTB1, HWP1, HWP2, HXK2, IFA21, IFD3, IFD6, IFE1, IFF4, IFF9, IFR2, IHD2, ILV6, IML1, INN1, INO2, INP51, INT1, IPL1, IQG1, IRA2, IRE1, IRO1, ISN1, IST2,
ISW2, JEM1, KAR3, KAR9, KCS1, KIN2, KIN3, KIP1, KIP2, KIP3, KIP4, KIS2, KNS1, KRE5, KRE6, KRE9, KTR4, LAP3, LAP4, LEA1, LEM3, LIG4, LIP2, LIP4, LIP5,
LIP6, LIP9, LPG20, LRO1, LSP1, LTE1, LYS12, LYS14, LYS2, LYS5, MAD2, MAE1, MAF1, MAL31, MBP1, MCA1, MCD1, MCD4, MCM1, MCM2, MCM3, MCM6, MSC7, MDG1, MDH1-3,
MDL1, MDM34, MEA1, MED10, MED20, MED3, MED5, MED9, MEP2, MET18, MET4, MFA1, MFALPHA, MHP1, MIF2, MIH1, MIT1, MKK2, MLC1, MLP1, MMS21, MNL1, MNN10, MNN11, MNN12,
MNN13, MNN22, MNN23, MNN26, MNN4, MNN9, MNS1, MNT1, MNT2, MOB1, MOB2, MON2, MP65, MRR1, MRS4, MRV2, MSB1, MSB2, MSH2, MSH6, MSN4, MSO1, MSS4, MTR2, MUC1,
MUP1, NAG4, NAG6, NAT4, NBP2, NCB2, NCE102, NCP1, NCR1, NDT80, NGG1, NHP6A, NHX1, NIT2, NPL6, NRM1, NRP1, NTF2, NTH1, NUF2, NUP159, NUP188, NUP85, OBPA, OBPALPHA,
OLE2, OP4, OPT1, OPT6, OPT7, OSM1, OST1, OXR1, PAN3, PBR1, PCD1, PCL1, PCL2, PCL5, PCL7, PDE1, PDE2, PDK2, PDR16, PDR6, PEP12, PEP8, PEX11, PEX3, PFK26,
PGA1, PGA10, PGA17, PGA23, PGA31, PGA32, PGA33, PGA34, PGA38, PGA39, PGA4, PGA43, PGA44, PGA48, PGA50, PGA52, PGA53, PGA58, PGA6, PGA7, PGK1, PHM7, PHO112, PHO113, PHO4,
PHO81, PHO87, PHO88, PHO91, PHR1, PHR2, PIKA, PIL1, PIN3, PIR1, PKH2, PKH3, PLB2, PLB3, PLB4.5, PLB5, PLC1, PLC2, PMC1, PMI1, PMM1, PMR1, PMS1, PMT1, PMT2,
PMT4, PMT5, PMT6, POL1, POL30, POM152, POS5, POX1, POX1-3, PPH21, PPH3, PPZ1, PRA1, PRB1, PRC2, PRC3, PRD1, PRI2, PRK1, PRP3, PRP8, PRR2, PST1, PST2, PST3,
PTC1, PTC6, PTH1, PTK2, PTP1, PTP2, PTR22, PUT1, PUT2, PUT3, PXA1, PXA2, QDR1, RAD1, RAD51, RAD53, RAD54, RAD57, RAD9, RAM2, RAP1, RAS1, RAV2, RAX2, RBE1,
RBF1, RBR1, RBR3, RBT4, RBT5, RBT7, RCH1, RCK2, RCT1, REP1, RFA2, RFC4, RGA2, RGD1, RGS2, RGT1, RHB1, RHD1, RHD3, RHO1, RHO3, RIB4, RIB5, RIC1, RIM1,
RIM101, RIM15, RIM8, RIM9, RKI1, RLM1, RNH1, RNH35, RNR1, RNR21, RNR3, ROA1, ROB1, ROT1, ROT2, RPB7, RPL28, RPL82, RPL9B, RPS19A, RPS21, RPS3, RRD1, RSN1, RSR1,
RTA2, RTG1, RTG3, RTS1, RVS161, RVS167, RXT3, SAC1, SAP10, SAP7, SAP9, SAP99, SAR1, SCT2, SCW11, SCW4, SDS24, SEC1, SEC10, SEC14, SEC15, SEC2, SEC20, SEC21, SEC22,
SEC23, SEC24, SEC3, SEC34, SEC61, SEC7, SEC72, SEC8, SEH1, SET1, SET3, SFI1, SFL1, SGA1, SGE1, SGS1, SIM1, SIN3, SIT1, SIW14, SIZ1, SKN1, SKN2, SKO1, SLA1,
SLA2, KER1, SLY41, SMC1, SMC4, SMC6, SMF12, SMF3, SMI1B, SMP3, SNF1, SNF2, SNF5, SNF7, SNG3, SNG4, SNL1, SNT1, SNX4, SOD1, SOD4, SOL1, SOU1, SOU2, SPC2,
SPC3, SPC34, SPC98, SPO11, SPO7, SPO75, SPS20, SPT14, SPT20, SPT6, SRB1, SRD1, SRV2, SSH1, SSK1, SSK2, SSN6, SSO2, SSR1, SSU81, SSY1, SSY5, STB3, STD1, STE23,
STE50, STP1, STP2, STR2, STT3, STT4, SUB2, SUC1, SUR2, SUR7, SWE1, SWI1, SWI4, SWR1, TAF14, TAF145, TAF19, TAF4, TAF60, TBF1, TBP1, TCC1, TEA1, TEM1, TEN1,
TFC4, TFP1, TGL99, THI13, THI20, THR4, TKL1, TLG2, TNA1, TOA2, TOP1, TOP2, TOR1, TOS1, TOS4, TPD3, TPK1, TPK2, TPO3, TPS1, TPS2, TPS3, TRA1, TRK1, TRR1,
TRS20, TRX2, TRY6, TSC11, TSM1, TUB4, TUP1, TUS1, TVP18, UBP13, UCF1, UFE1, UGA1, UGA32, UGA33, UGT51C1, ULP2, UPC2, URA1, USO5, VAC7, VAC8, VAM3, VAN1, VCX1,
VID21, VMA11, VMA4, VMA5, VMA8, VPH1, VPS11, VPS13, VPS15, VPS16, VPS23, VPS28, VPS33, VPS34, VPS70, VRG4, VTC4, WAL1, WAR1, WBP1, WH11, WHI3, WOR2, WOR4, WSC2,
WSC4, XKS1, XOG1, XYL2, YBL053, YCF1, YCP4, YCS4, YDC1, YEA4, YOX1, YPS7, YPT52, YPT72, YTA6, YVC1, YWP1, ZCF1, ZCF10, ZCF11, ZCF13, ZCF15, ZCF18, ZCF19, ZCF20,
ZCF21, ZCF23, ZCF24, ZCF27, ZCF30, ZCF35, ZCF4, ZCF7, ZCF8, ZCF9, ZDS1, ZRT101, ZSF1, CR_01860W_A

Microarray analysis - WT vs TF Deletion (indirect evidence; PMID 21843869). Strain SN250. Condition: Cells were inoculated into YPD (OD600=10⁻⁴), grown overnight, then diluted to OD600 0.01 in low iron media, incubated at 30°C for 5–6 hours, and harvested at OD600 0.5–0.6. Transcription factor gene deletion. Genes negatively regulated (1903):
AAT22, ABZ1, ACB1, ACC1, ACH1, ACO1, ACO2, ACP1, ACP12, ACS1, ACS2, ADE12, ADE13, ADE17, ADE2, ADE4, ADE5,7, ADE6, ADE8, ADK1, AFG3, VIP1, AGP3, AHR1, AIP2,
AKL1, ALD5, ALD6, ALI1, ALK2, ALK8, ALR1, ALS1, ALS6, AMO2, ANB1, ANT1, AOX1, AOX2, APA2, APL5, APN1, APS3, ARC1, ARG11, ARG2, ARO10, ARO3, ARO4, ARO7,
ARO8, ARP2, ARR3, ARV1, ARX1, ASG7, ASN1, ATF1, ATM1, ATO2, ATO5, ATP1, ATP19, ATP2, ATP20, ATP3, ATP7, BAS1, BET4, BFR1, BIO2, BLM3, BMS1, BMT6, BNA4,
BRG1, BTS1, BUD16, BUD21, BUD22, BUD23, BUD6, BUL1, BUL4, C1_00090W_A, C1_00160C_A, C1_00270W_A, C1_00450C_A, C1_00460W_A, C1_00470C_A, C1_00510W_A, C1_00630W_A, C1_00700W_A, C1_00830W_A, C1_00980W_A, ORC6, C1_01010W_A, C1_01040W_A, C1_01090C_A, C1_01150C_A,
C1_01160C_A, C1_01190C_A, C1_01210W_A, C1_01470W_A, C1_01530C_A, C1_01540W_A, C1_01580W_A, C1_01630W_A, C1_01680C_A, C1_01860W_A, C1_01900C_A, C1_01910W_A, C1_02000W_A, C1_02030C_A, C1_02040C_A, C1_02290C_A, C1_02380C_A, C1_02430C_A, C1_02490C_A, C1_02500W_A, C1_02510W_A, C1_02650W_A, MNN43, C1_02730W_A, C1_02760W_A,
C1_02830W_A, C1_02850W_A, C1_02890C_A, ATG17, C1_03270W_A, C1_03280W_A, C1_03440C_A, C1_03510C_A, C1_03540C_A, C1_03870C_A, NUE2, C1_03940W_A, C1_03950C_A, C1_03990W_A, C1_04030W_A, C1_04040C_A, RPN13, C1_04370C_A, C1_04430C_A, C1_04510W_A, C1_04530C_A, C1_04600C_A, C1_04640W_A, C1_04710C_A, C1_04800C_A,
C1_04820C_A, C1_04970W_A, C1_04980C_A, C1_05010C_A, C1_05100W_A, C1_05150C_A, C1_05180C_A, C1_05190C_A, C1_05210C_A, C1_05270C_A, C1_05380C_A, C1_05400C_A, C1_05480C_A, C1_05490C_A, C1_05630C_A, C1_05650W_A, C1_05800C_A, C1_05890W_A, C1_05920W_A, C1_05970W_A, C1_05980W_A, C1_05990C_A, QCR10, C1_06070W_A, C1_06120C_A,
C1_06340W_A, C1_06360W_A, C1_06390W_A, C1_06440C_A, C1_06510C_A, C1_06540C_A, C1_06560W_A, NAA20, KIN28, C1_06720C_A, C1_06750W_A, C1_06770W_A, C1_06800W_A, C1_06840C_A, C1_06890C_A, C1_06910C_A, C1_07050C_A, C1_07130C_A, C1_07160C_A, C1_07210C_A, C1_07220W_A, C1_07280C_A, C1_07390W_A, C1_07480C_A, C1_07510W_A,
C1_07570C_A, C1_07630W_A, C1_07790C_A, C1_07820W_A, C1_07950C_A, C1_07960W_A, NUO4, C1_08240C_A, C1_08470W_A, C1_08520C_A, YPK1, C1_08610C_A, C1_08630W_A, C1_08690W_A, C1_08780W_A, C1_08820C_A, C1_08920W_A, C1_09020W_A, C1_09040C_A, C1_09210C_A, C1_09240C_A, C1_09320C_A, C1_09390W_A, C1_09540W_A, C1_09570W_A,
C1_09710C_A, C1_09770W_A, C1_09780C_A, C1_09790C_A, C1_09820C_A, C1_09840C_A, C1_09930W_A, C1_09980C_A, C1_10250C_A, C1_10310W_A, C1_10470W_A, C1_10570C_A, C1_10620W_A, C1_10630C_A, C1_10730W_A, C1_10880W_A, C1_10950C_A, C1_10970W_A, C1_11050W_A, C1_11100W_A, C1_11150W_A, C1_11160C_A, C1_11320C_A, C1_11510C_A, C1_11530C_A,
C1_11560C_A, C1_11570W_A, C1_11580W_A, CIS312, C1_11760C_A, C1_11860W_A, C1_11880W_A, C1_11970C_A, C1_12070C_A, C1_12170C_A, C1_12180C_A, C1_12240C_A, C1_12280C_A, C1_12350W_A, C1_12470W_A, C1_12540W_A, C1_12570C_A, C1_12610W_A, C1_12680W_A, C1_12700W_A, C1_12710C_A, C1_12760W_A, RIB7, C1_12930C_A, C1_13010W_A,
C1_13060C_A, C1_13190W_A, C1_13370W_A, C1_13600W_A, C1_13650C_A, C1_13720W_A, C1_14080W_A, C1_14090W_A, C1_14160W_A, C1_14270W_A, C1_14320C_A, C1_14330W_A, C1_14450C_A, RPN11, C1_14470W_A, HMA1, C2_00290W_A, C2_00350W_A, C2_00400C_A, C2_00410C_A, C2_00590W_A, C2_00600C_A, C2_00620C_A, C2_00640W_A, C2_00700W_A,
C2_00750W_A, C2_00760C_A, C2_00810C_A, C2_00820W_A, C2_00880W_A, C2_01030W_A, C2_01060C_A, C2_01070W_A, C2_01160W_A, C2_01230W_A, C2_01240C_A, RPN9, C2_01450C_A, C2_01490C_A, C2_01510C_A, C2_01630W_A, C2_01650W_A, C2_01660C_A, C2_01690W_A, C2_01720C_A, C2_01740C_A, C2_01860C_A, C2_01920C_A, C2_02020W_A, C2_02040W_A,
C2_02120W_A, C2_02130C_A, C2_02150C_A, C2_02270C_A, C2_02280W_A, C2_02300W_A, C2_02310W_A, C2_02520W_A, C2_02540W_A, C2_02550C_A, C2_02630W_A, C2_02650C_A, C2_02710C_A, ECS3, C2_02750C_A, C2_02790C_A, C2_02820C_A, ERI1, BNA31, C2_02960C_A, C2_03150C_A, C2_03290W_A, C2_03410W_A, C2_03420C_A, C2_03450W_A,
C2_03460C_A, C2_03500W_A, C2_03530W_A, C2_03560C_A, C2_03700W_A, C2_03830W_A, C2_03910C_A, C2_03950W_A, C2_03970W_A, C2_04080W_A, C2_04120C_A, C2_04160W_A, C2_04180C_A, C2_04300C_A, C2_04430W_A, C2_04440W_A, C2_04450W_A, C2_04570W_A, C2_04700C_A, C2_04790C_A, C2_04820W_A, C2_04830W_A, C2_04960C_A, C2_05020W_A, C2_05050C_A,
C2_05080C_A, C2_05270W_A, C2_05300C_A, C2_05400W_A, C2_05480C_A, C2_05490W_A, C2_05520W_A, C2_05570C_A, C2_05750W_A, C2_05830C_A, C2_05840W_A, C2_05960C_A, C2_05980C_A, C2_06040C_A, C2_06080C_A, PPX1, C2_06200C_A, C2_06230W_A, C2_06270W_A, C2_06440C_A, C2_06480W_A, C2_06490W_A, C2_06790W_A, C2_06850W_A, C2_06890C_A,
C2_06930C_A, C2_06950C_A, C2_07000W_A, C2_07010W_A, C2_07020C_A, C2_07030C_A, ZTA1, C2_07190C_A, C2_07220W_A, C2_07280W_A, C2_07360W_A, C2_07430C_A, NAM8, C2_07540W_A, C2_07550W_A, C2_07580W_A, C2_07610C_A, C2_07620W_A, C2_07680W_A, C2_07800W_A, C2_07980W_A, C2_08100W_A, C2_08180C_A, C2_08330W_A, C2_08420W_A,
C2_08650W_A, C2_08660C_A, C2_08750W_A, C2_08850C_A, C2_08910C_A, RPN12, C2_09030W_A, C2_09110C_A, C2_09180W_A, C2_09250W_A, PPR11, C2_09480W_A, C2_09500W_A, C2_09510C_A, C2_09630C_A, C2_09650W_A, C2_09660W_A, C2_09670C_A, C2_09760W_A, COE1, C2_09810C_A, C2_09860C_A, C2_09870W_A, C2_09920W_A, C2_09930W_A,
C2_10060C_A, C2_10070W_A, PPR7, C2_10120W_A, C2_10130W_A, UBP8, C2_10160W_A, C2_10330C_A, C2_10600W_A, C2_10670W_A, C2_10700C_A, C2_10740C_A, C2_10850C_A, C3_00300W_A, C3_00340W_A, C3_00360W_A, C3_00420W_A, C3_00450C_A, C3_00510W_A, C3_00520W_A, C3_00620C_A, C3_00640W_A, C3_00830C_A, C3_00840C_A, C3_00910W_A,
C3_00940W_A, C3_00950C_A, NDU1, C3_00990C_A, C3_01050C_A, C3_01170W_A, C3_01420C_A, C3_01430W_A, C3_01520C_A, C3_01560W_A, C3_01610W_A, C3_01780C_A, C3_01790C_A, C3_01850W_A, C3_01900C_A, PMP3, C3_02010C_A, C3_02030W_A, C3_02040C_A, C3_02060W_A, C3_02180C_A, C3_02190C_A, C3_02210C_A, C3_02260C_A, C3_02290W_A,
C3_02350W_A, C3_02620C_A, C3_02670W_A, C3_02870C_A, C3_02880W_A, C3_02930W_A, WSS1, C3_03020W_A, C3_03130C_A, C3_03150W_A, C3_03190C_A, C3_03200C_A, C3_03210W_A, C3_03260W_A, C3_03270W_A, C3_03310C_A, C3_03330C_A, C3_03470W_A, C3_03560W_A, PHB12, C3_03820C_A, C3_03980C_A, QCR6, C3_04100W_A, C3_04120C_A,
C3_04210W_A, C3_04330C_A, C3_04350C_A, C3_04370C_A, SNU13, C3_04620C_A, C3_04740C_A, C3_04790W_A, C3_04800C_A, C3_04810C_A, C3_04870W_A, C3_04920C_A, C3_05120C_A, C3_05140C_A, C3_05160C_A, C3_05280C_A, C3_05410W_A, C3_05460W_A, C3_05510W_A, C3_05750C_A, C3_05760W_A, C3_05940C_A, C3_05950W_A, C3_06050C_A, C3_06240C_A,
C3_06370C_A, C3_06390W_A, C3_06400C_A, C3_06540C_A, C3_06600C_A, C3_06610W_A, C3_06680C_A, C3_06760W_A, C3_06800C_A, C3_06830C_A, C3_07290W_A, C3_07330W_A, C3_07380W_A, C3_07390C_A, C3_07400W_A, C3_07420W_A, C3_07430W_A, C3_07550C_A, C3_07580W_A, C3_07600W_A, C3_07630C_A, C3_07700W_A, C3_07740W_A, C3_07800C_A, C3_07880C_A,
C3_07900C_A, C4_00060W_A, C4_00080C_A, C4_00230W_A, C4_00290C_A, C4_00320C_A, C4_00330C_A, C4_00380W_A, C4_00490W_A, MMM1, C4_00640W_A, C4_00660W_A, C4_00690C_A, C4_00710W_A, C4_00750C_A, C4_00770C_A, C4_00810C_A, C4_00820W_A, C4_00850C_A, C4_00880W_A, C4_01120C_A, C4_01130C_A, C4_01140C_A, C4_01290W_A, C4_01300W_A,
C4_01500W_A, TAP42, C4_01760W_A, ATG11, C4_01800W_A, C4_01820C_A, C4_01840C_A, C4_01930C_A, C4_01970W_A, C4_01990W_A, C4_02090C_A, C4_02150C_A, C4_02190C_A, C4_02200C_A, C4_02210W_A, C4_02260C_A, PRE7, C4_02580W_A, C4_02680C_A, C4_02700W_A, C4_02770C_A, C4_02780W_A, C4_02820W_A, C4_02850W_A, C4_02860W_A,
C4_02880C_A, C4_02930W_A, MGM1, C4_03040W_A, C4_03140C_A, C4_03160C_A, C4_03230C_A, C4_03320W_A, C4_03400W_A, C4_03410W_A, C4_03490C_A, C4_03530W_A, C4_03680C_A, C4_03690C_A, C4_03700W_A, C4_03720C_A, C4_03730C_A, C4_03750C_A, C4_03770W_A, C4_03780C_A, C4_03830W_A, C4_03930C_A, C4_04090C_A, C4_04130W_A, C4_04160W_A,
C4_04300C_A, C4_04330C_A, C4_04350W_A, C4_04360W_A, C4_04500C_A, C4_04520W_A, OMA1, C4_04560C_A, C4_04600C_A, C4_04630C_A, C4_04650W_A, C4_04660C_A, C4_04670C_A, C4_04720W_A, C4_04750W_A, C4_04810C_A, C4_04820C_A, C4_04970C_A, C4_05010W_A, HUB1, C4_05230C_A, C4_05260W_A, C4_05310W_A, C4_05330C_A, C4_05620C_A,
C4_05640C_A, C4_05820W_A, C4_05850C_A, C4_05860W_A, C4_05870C_A, C4_05890W_A, C4_06040W_A, C4_06090C_A, C4_06150C_A, C4_06160W_A, C4_06210C_A, C4_06430C_A, TCA17, C4_06650W_A, C4_06680C_A, C4_06690C_A, C4_06790W_A, C4_06850C_A, C4_06860C_A, SEM1, C4_07010C_A, C4_07060W_A, C4_07150W_A, C4_07220C_A, C5_00030W_A,
C5_00130C_A, C5_00170W_A, C5_00250C_A, C5_00260W_A, C5_00280C_A, C5_00320W_A, C5_00350C_A, UBC13, DNF2, C5_00600C_A, C5_00620W_A, C5_00750C_A, C5_00810C_A, C5_00820W_A, C5_00850C_A, C5_01020C_A, C5_01050C_A, C5_01070C_A, PPR4, C5_01190W_A, C5_01290C_A, C5_01310W_A, C5_01430C_A, C5_01490C_A, C5_01610W_A,
C5_01710C_A, C5_01870W_A, C5_01880C_A, C5_01890W_A, RIB2, C5_01960C_A, C5_01980C_A, C5_02010C_A, C5_02020C_A, C5_02040W_A, C5_02070C_A, C5_02210W_A, OPY1, SRG1, C5_02410C_A, BUD32, C5_02590C_A, C5_02740W_A, C5_02820C_A, C5_02830W_A, C5_02920W_A, C5_02990W_A, C5_03030W_A, C5_03040W_A, C5_03290C_A,
C5_03410C_A, C5_03530C_A, C5_03640W_A, C5_03650C_A, C5_03700C_A, C5_03770C_A, C5_03800W_A, C5_03810C_A, C5_03850W_A, C5_03970W_A, C5_03980W_A, C5_04030W_A, C5_04300C_A, C5_04310W_A, C5_04350C_A, C5_04420W_A, C5_04530W_A, C5_04550W_A, C5_04610W_A, C5_04620C_A, C5_04720C_A, C5_04770W_A, C5_04910W_A, C5_04920C_A, C5_04940W_A,
C5_04950C_A, C5_04990W_A, C5_05130C_A, C5_05140W_A, C5_05150C_A, COR1, C5_05250C_A, C5_05340W_A, C5_05360C_A, C5_05440C_A, C6_00170C_A, C6_00190W_A, NUO3, C6_00210W_A, C6_00230W_A, OCT1, C6_00360C_A, C6_00380C_A, C6_00390W_A, C6_00430C_A, C6_00500C_A, SME1, C6_00550W_A, C6_00630W_A, C6_00680C_A,
C6_00690W_A, C6_00700C_A, C6_00900C_A, AIP5, C6_00920W_A, AEP1, C6_01040C_A, C6_01050W_A, C6_01300W_A, C6_01330C_A, C6_01340C_A, C6_01350W_A, C6_01370W_A, C6_01400W_A, C6_01490C_A, C6_01810W_A, C6_01870C_A, C6_01890C_A, C6_01950C_A, C6_01980C_A, C6_02210W_A, C6_02230W_A, C6_02250W_A, C6_02290C_A, C6_02300C_A,
C6_02310W_A, C6_02350C_A, C6_02370C_A, C6_02380W_A, C6_02410W_A, C6_02460C_A, C6_02540C_A, C6_02580W_A, C6_02660C_A, C6_02690C_A, C6_02740W_A, C6_02880W_A, C6_02900C_A, C6_02950C_A, C6_02960W_A, C6_02980C_A, EMF1, C6_03240W_A, C6_03260W_A, C6_03300C_A, C6_03310W_A, C6_03440W_A, C6_03620C_A, C6_03730C_A, C6_03780C_A,
C6_03800C_A, C6_03820C_A, C6_03880W_A, C6_03950C_A, C6_03960W_A, C6_04070C_A, C6_04180W_A, C6_04230W_A, C6_04250W_A, C6_04260C_A, C6_04290W_A, C6_04300W_A, C6_04410C_A, C6_04450W_A, C6_04470C_A, C6_04510C_A, C6_04530C_A, C6_04550C_A, C7_00060C_A, C7_00130W_A, C7_00240W_A, C7_00250C_A, C7_00300W_A, C7_00330C_A, C7_00380W_A,
C7_00430W_A, C7_00460W_A, C7_00580C_A, C7_00600C_A, C7_00630C_A, C7_00770W_A, C7_01020C_A, C7_01030C_A, C7_01040C_A, C7_01050W_A, C7_01150W_A, C7_01160C_A, C7_01190W_A, C7_01210C_A, C7_01280C_A, C7_01350C_A, C7_01430C_A, C7_01440W_A, C7_01480W_A, C7_01570C_A, COE2, C7_01600W_A, C7_01610W_A, C7_01690W_A, C7_01700W_A,
C7_01740C_A, MCP1, C7_01880C_A, C7_02010C_A, C7_02090C_A, C7_02120C_A, C7_02140W_A, C7_02340C_A, C7_02480W_A, DOA10, C7_02920W_A, C7_02930C_A, C7_02960C_A, C7_03000C_A, C7_03150W_A, C7_03200C_A, C7_03270W_A, C7_03350C_A, C7_03380W_A, SDD3, C7_03640C_A, C7_03650W_A, C7_03660C_A, C7_03850W_A, C7_03990C_A,
C7_04000W_A, SSQ1, C7_04090C_A, C7_04140C_A, C7_04150W_A, C7_04210C_A, C7_04260W_A, C7_04310C_A, C7_04320W_A, CAP1, CAT1, CAT8, CBP1, CCC1, CCC2, CCP1, CCS1, CCT2, CCT3, CCT5, CCT6, CCT8, CDC13, CDC37, CDC48,
CDC55, CDC60, CDG1, CDL1, CDR1, CDR11, CDS1, CEF3, CEK2, CEM1, CFL1, CFL11, CFL2, CFL4, CFL5, CHA1, CHK1, CHO2, CHR1, CHS3, CIC1, CIT1, CMP1, CNS1, COQ3,
COQ4, COQ5, COQ6, COX11, COX13, COX15, COX17, COX19, COX4, COX5, COX6, COX7, COX8, COX9, CPH1, CPR3, CRD2, CRG1, CRP1, CRZ2, CR_00090C_A, CR_00110W_A, CR_00220W_A, CR_00290W_A, CR_00370W_A,
CR_00460C_A, CR_00490W_A, CR_00570W_A, CR_00660W_A, CR_00710C_A, CR_00870C_A, CAB3, CR_01100C_A, CR_01170W_A, CR_01300W_A, CR_01370C_A, GPI15, CR_01550C_A, CR_01570W_A, CR_01790C_A, CR_01950W_A, CR_02060W_A, CR_02270C_A, CR_02300C_A, CR_02420W_A, CR_02430C_A, CR_02440W_A, CR_02550C_A, CR_02570C_A, CR_02620C_A,
CR_02700W_A, CR_02880W_A, CR_02890C_A, MRP21, DOM34, CR_03080C_A, CR_03110W_A, CR_03120W_A, CR_03230W_A, CR_03240C_A, CR_03250C_A, CR_03300C_A, CR_03350C_A, CR_03400W_A, CR_03510W_A, CR_03530W_A, CR_03620C_A, CR_03640C_A, CR_03660C_A, CR_03670W_A, CR_03740C_A, CR_03760W_A, CR_03860C_A, CR_03870W_A, CR_03940W_A,
CR_03950W_A, SEC63, CR_04120C_A, CR_04140W_A, CR_04150W_A, CR_04160C_A, CR_04170W_A, CR_04240C_A, CR_04270C_A, CR_04280C_A, CR_04300W_A, CR_04350C_A, CR_04500C_A, CR_04580W_A, CR_04600W_A, CR_04680C_A, CR_04750W_A, CR_04820W_A, CR_04870C_A, CR_04920W_A, CIS305, CR_05150W_A, CIS304, CR_05200C_A, CR_05450C_A,
CR_05480W_A, CR_05550C_A, CR_05560W_A, CR_05710C_A, MDM36, CR_05860W_A, VPS75, CR_05970C_A, CR_05980W_A, CR_06040W_A, CR_06090W_A, CR_06270W_A, CR_06500C_A, CR_06510W_A, CR_06530W_A, CR_06680C_A, CR_06690C_A, CR_06770C_A, CR_06870C_A, CR_06930W_A, CR_06970C_A, CR_07020W_A, CR_07030C_A, CR_07080W_A, CR_07160C_A,
CR_07190W_A, CR_07200W_A, CR_07300W_A, CR_07320C_A, CR_07370W_A, CR_07480W_A, CR_07570W_A, CR_07670W_A, CR_07680C_A, CR_07690W_A, DBP6, CR_07760W_A, CR_07820W_A, CR_08000C_A, CR_08050C_A, CR_08170C_A, CR_08190W_A, CR_08200C_A, CR_08280W_A, CR_08350W_A, CR_08400C_A, CR_08420W_A, CR_08500W_A, CR_08520C_A, CR_08590W_A,
CR_08610W_A, CR_08680C_A, CR_08740W_A, CR_08940W_A, CR_09310W_A, CR_09530C_A, CR_09560C_A, CR_09570W_A, CR_09620C_A, CR_09740W_A, CR_09750C_A, CR_09800C_A, CR_09830W_A, CR_09930W_A, CR_09940W_A, CR_10000C_A, CR_10120C_A, CR_10130W_A, CR_10140W_A, CR_10200W_A, CR_10230W_A, CR_10280W_A, CR_10400W_A, CR_10420W_A, CR_10610C_A,
CR_10760C_A, CR_10810C_A, CR_10830C_A, CSI2, CSM3, CSO99, CSP1, CSP2, CST5, CTA1, CTF18, CTN1, CTN3, CTR1, CUP1, CUP2, CYB2, CYB5, CYC1, CYC3, CYM1, CYP5, CYS3, CYT1, CYT2,
DAC1, DAL8, DAL9, DAP1, DBP2, DBP3, DBP5, DBP8, DDI1, DFI1, DIP5, DLD1, DNM1, DOA1, DOG1, DOT4, DOT6, DRE2, DRG1, DRS1, DTD2, DUR1,2, DUR3, DUR32, EBP1,
ECM17, ECM18, ECM29, EFH1, EGD1, EGD2, ELF1, ELP3, ENA21, ENP1, ENP2, ERG10, ERG11, ERG12, ERG20, ERG25, ERG27, ERG28, ERG8, ERV1, EST3, EXG2, FAA21, FAA4, FAD2,
FAD3, FAL1, FAS1, FAS2, FCA1, FDH1, FESUR1, FET3, FET33, FET34, FGR23, FGR28, FGR3, FGR39, FGR51, FMA1, FMO1, FMT1, FOL1, FPG1, FRE10, FRE3, FRE7, FRS1, FTR1,
FTR2, FUM12, FUN12, FUR1, FUS1, FZO1, GAR1, GCD1, GCD11, GCD2, GCD6, GCN1, GCN20, GCN3, GCS1, GCV1, GCV2, GCV3, GDH3, GEF2, GIM5, GIR2, GIT2, GLN4, GLO1,
GLO2, GLR1, GLT1, GNP1, GOA1, GPD1, GPI7, GPX2, GRE2, GRF10, GRX1, GRX3, GST1, GTT11, GTT12, GUA1, GUS1, GUT1, GWT1, GYP7, HAK1, HAL21, HAL22, HAP31, HAP41,
HAP42, HAS1, HBR1, HBR2, HBR3, HCA4, HCH1, HCR1, HEM1, HEM14, HEM15, HEM2, HEM3, HEM4, HGH1, HGT20, HIP1, HIS3, HIT1, HLJ1, HMG1, HMS1, HMT1, HOL2, HOS1,
HOS3, HPT1, HRK1, HSP60, HSP78, HSP90, HST2, HST6, HXT5, HYR1, HYS2, HYU1, ICL1, IDH1, IDH2, IDI1, IDP2, IFA14, IFA4, IFF11, IFF6, IFF8, IFK2, IFM1, IFM3,
ILV1, ILV2, ILV3, ILV5, IMG2, IMH3, IMP1, IMP4, INO1, IPK1, IPK2, ISA1, ISU1, ISY1, JEN1, JIP5, KAR4, KGD1, KGD2, KOG1, KRE1, KRE30, KRR1, KRS1, KSR1,
KTI12, KTR2, LAB5, LAS1, LAT1, LCB2, LDG3, LEU1, LEU3, LEU4, LEU42, LEU5, LIG1, LIP3, LIP7, LPD1, LPI9, LTV1, LYS21, LYS22, LYS4, MAC1, MAK16, MAK21, MAL2,
MAM33, MAS1, MAS2, MBF1, MCI4, MCR1, MCU1, MDH1, MDH1-1, MDJ1, MDJ2, MDL2, MDM10, MDR1, MDS3, MEC3, MED21, MEF2, MET1, MET10, MET13, MET14, MET16, MET2, MET3,
MET6, MEU1, MGE1, MGM101, MIA40, MIR1, MIS11, MIS12, MKC1, MLH1, MLS1, MLT1, MODF, MOH1, MPP10, C5_01700W_A, MPT5, MRF1, MRP17, MRP2, MRP20, MRP7, MRPL10, MRPL19, MRPL27,
MRPL3, MRPL33, MRPL37, MRPL40, MRPL6, MRPL8, MRPS9, MRS7, MRT4, MRV1, MSF1, MSI3, MSK1, MSM1, MSS116, MSS51, MST1, MSW1, MTG2, MTO1, MTR10, MTS1, MUB1, MUQ1, MVB12,
MVD, MXR1, NAM2, NAN1, NAP1, NAR1, NAT2, NAT5, NBP35, NCE103, NDH51, NEP1, NHP2, NIK1, NIP1, NIP7, NMA111, NMD3, NMD5, NOC2, NOC4, NOG1, NOG2, NOP1, NOP10,
NOP13, NOP14, NOP4, NOP5, NOP6, NOP8, NOT4, NPL3, NPL4, NPR1, NSA1, NSA2, NTG1, NUC2, NUO1, NUO2, OFR1, OLE1, OPT8, ORM1, OSM2, OYE2, OYE22, OYE23, OYE32,
PAD1, PAM16, PAM17, PAM18, PAN6, PAPALPHA, PBP2, PDB1, PDC2, PDR17, PDX1, PDX3, PEP7, PES1, PET100, PET127, PET9, PEX12, PEX14, PEX19, PEX4, PEX5, PEX7, PFY1, PGA13,
PGA26, PGA37, PGA45, PGA60, PGA61, PHA2, PHB1, PHB2, PHO13, PHO84, PHO86, PIM1, POB3, POL2, POL3, POL93, POP3, POP4, PPE1, PPR1, PPT1, PR26, PRE1, PRE10, PRE2,
PRE3, PRE5, PRE6, PRE8, PRE9, PRM1, PRM9, PRN2, PRN3, PRN4, PRO2, PRO3, PRP13, PRP42, PRP5, PRS, PRS1, PRS5, PRT1, PRX1, PSO2, PTC4, PTC5, PTH2, PTR2,
PUF3, PUP1, PUP2, PUP3, PUS4, PUS7, PWP1, PWP2, PXP2, PYC2, QCR2, QCR7, QCR8, QCR9, QDR2, RAD10, RAD14, RAD16, RAD18, RAD3, RAD32, RAD50, RAD52, RAD6, RAD7,
RAS2, RAT1, RBK1, RBR2, RBT1, RCE1, RCL1, RCN1, RDH54, REI1, REX2, REX3, RFA1, RFC5, RFC52, RFX2, RHD2, RHO2, RIA1, RIM2, RIO2, RIP1, RIT1, RIX7, RLI1,
RMS1, RMT2, RPA12, RPA135, RPA190, RPC11, RPC19, RPC31, RPC40, RPC53, RPF1, RPF2, RPL10, RPL2, RPL37B, RPM2, RPN1, RPN10, RPN2, RPN3, RPN5, RPN6, RPN7, RPN8, RPO21,
RPO41, RPP2A, RPR2, RPS26A, RPS27A, RPS28B, RPS5, RPT1, RPT2, RPT4, RPT5, RPT6, RRN11, RRN3, RRP15, RRP42, RRP6, RRP8, RRP9, RRS1, RSM22, RTA3, RTA4, RTT109, RUB1,
SAH1, SAL6, SAM2, SAM35, SAM37, SAM4, SAM50, SAP1, SAP4, SAP5, SAP6, SAS10, SBA1, SCH9, SCL1, SCO1, SCP1, SCS7, SDA1, SDH1, SDH12, SDH2, SDH4, SDS22, SEF2,
SEN1, SEN15, SEN2, SER1, SER2, SER33, SET2, SET6, SFC1, SFH5, SFL2, SFU1, SGD1, SGT1, SGT2, SHE9, SHM1, SHM2, SHP1, SHY1, SIK1, SIT4, SLD1, SLD5, SLP2,
SMM1, SMP2, SNM1, SNO1, SNQ2, SNZ1, SOD2, SOD3, SOD5, SOF1, SOH1, SPB1, SPB4, SPE1, SPF1, SPL1, SPP1, SPR28, SPR3, SRP101, SRP40, SSA2, SSC1, SSF1, SSP96,
SST2, SSU1, STB5, STE11, STE24, STF2, STI1, STP4, SUI2, SUI3, SUT1, SUV3, SYS1, TAL1, TAZ1, TCP1, TEF4, TEP1, TES15, THI4, THR1, TIF11, TIF35, TIF4631, TIF5,
TIM10, TIM12, TIM13, TIM17, TIM22, TIM44, TIM50, TIM54, TIM8, TIM9, TIP41, TOK1, TOM1, TOM20, TOM22, TOM40, TOM7, TOM70, TPO4, TPT1, TRM1, TRM2, TRM9, TRP2, TRP3,
TRP4, TRP99, TRY2, TSR1, TSR2, TTR1, TUF1, TYR1, TYS1, UBA1, UBA4, UBC15, UBP1, UBP6, UBR1, UGA2, UGA4, UME6, URA2, URA4, URA5, URA7, USO6, UTP13, UTP15,
UTP18, UTP21, UTP22, UTP4, UTP5, UTP8, UTP9, UTR2, VAS1, VID27, VPS1, VPS17, VPS2, VPS21, VPS27, VPS41, VTC3, VTI1, WOR3, WSC1, YAH1, YBN5, YBP1, YDJ1, YFH1,
YHB1, YHB5, YHM1, YHM2, YIM1, YKU80, YMC1, YME1, YML6, YMX6, YNK1, YOR1, YPT53, YTM1, YUH2, YVH1, ZCF16, ZCF17, ZCF2, ZCF22, ZCF26, ZCF38, ZCF39, ZCF5, ZFU2,
ZNC1, ZPR1, C1_13530W_A
